A KEGG ortholog group

This ortholog is cyanidin 3-O-galactoside 2''-O-xylosyltransferase.
KEGG ortholog K28822
Symbol: UFGT6b
EC: 2.4.2.50
